MNXR171946: reaction in the MetaNetX namespace

Reaction: a fatty acid + taurine = an N-fatty acyl-taurine + H2O
Not balanced or not checked.
Compounds:
- a fatty acid (MNXM1371144; chebi:28868), CO2*, charge -1, SMILES [*]C(=O)[O-]
- taurine (MNXM282; chebi:507393), C2H7NO3S, charge 0, SMILES [NH3+]CCS(=O)(=O)[O-]
- an N-fatty acyl-taurine (MNXM163261; chebi:132040), C3H5NO4S*, charge -1, SMILES [*]C(=O)NCCS(=O)(=O)[O-]
- H2O (WATER; mnx:WATER), H2O, charge 0, SMILES [H]O[H]

The same reaction in each source database:
- Rhea 63152: an N-fatty acyl-taurine + H2O = taurine + a fatty acid
